Lovastatin
Rattus norvegicus, Comparative Toxicogenomics Database, MeSH D008148

Lovastatin results in increased expression of mRNA:
- Ccnd1, Cdkn1b, Mbp, Pla2g4a, Pparg, Pten, Ptgs2, Sox10 (PMID 20578043)
- Abcc2, Ercc1, Ercc5, Ercc6, Slc31a1, Xiap, Xpa (PMID 26739623)
- Chrna7 (PMID 29341888)

Lovastatin results in increased expression of protein:
- Adam10, Bace2, Chrna7 (PMID 29341888)
- Ccnd1, Cdkn1b, Ptgs2 (PMID 20578043)

Lovastatin results in decreased phosphorylation of protein:
- Akt1, Cfl1 (PMID 20578043)
- Mapk1, Mapk3 (PMID 16952276)
- Rb1 (PMID 9848777)

Lovastatin results in decreased expression of protein:
- Bcl2, Bcl2l1 (PMID 11178870)
- Bace1 (PMID 29341888)
- Cdk4 (PMID 20578043)

Lovastatin results in increased cleavage of protein:
- Bcar1, Prkcd (PMID 16367743)
- App (PMID 29341888)

Lovastatin results in increased phosphorylation of protein:
- Mapk1, Mapk3 (PMID 20578043)
- Gsk3b (PMID 19741129)

Lovastatin results in decreased expression of mRNA:
- Cdk4, Pdgfra (PMID 20578043)

Lovastatin affects the expression of protein:
- Fos, Jun (PMID 10412747)

Lovastatin results in decreased expression of:
- Fos, Jun (PMID 12392621)

Lovastatin analog results in decreased activity of protein:
- Abcc2 (PMID 15616150)

Lovastatin results in increased secretion of protein:
- App (PMID 29341888)

Lovastatin results in increased secretion of protein modified form:
- App (PMID 19741129)

Lovastatin results in decreased cleavage of protein:
- Cdk5 (PMID 19741129)

Lovastatin results in decreased degradation of protein:
- Ctnnb1 (PMID 19741129)

Lovastatin results in increased expression of:
- Plat (PMID 10412747)

Lovastatin affects the localization of protein:
- Rhoa (PMID 20578043)

Lovastatin results in decreased prenylation of protein:
- Rhoa (PMID 11178870)

Interactions in context:
- ABCC2 protein binds to and results in increased uptake of Lovastatin analog (PMID 23562342)
- Lovastatin analog inhibits the reaction [ABCC2 protein binds to and results in increased uptake of 5(6)-carboxy-2',7'-dichlorofluorescein] (PMID 23562342)
- Lovastatin analog inhibits the reaction [ABCC2 protein results in increased transport of calcein AM] (PMID 15616150)
- Lovastatin promotes the reaction [Cisplatin results in decreased expression of ABCC2 mRNA] (PMID 26739623)
- Lovastatin inhibits the reaction [Cholesterol, Dietary results in decreased expression of AKT1 protein] (PMID 35734936)
- Lovastatin inhibits the reaction [Cholesterol, Dietary results in increased activity of ALOX15 protein] (PMID 35734936)
- 2-(4-morpholinyl)-8-phenyl-4H-1-benzopyran-4-one inhibits the reaction [Lovastatin results in increased secretion of APP protein modified form] (PMID 19741129)
- TAPI-2 inhibits the reaction [Lovastatin results in increased secretion of APP protein modified form] (PMID 19741129)
- U 0126 inhibits the reaction [Lovastatin results in increased secretion of APP protein] (PMID 29341888)
- Lovastatin inhibits the reaction [Cisplatin results in increased expression of ATM protein modified form] (PMID 26739623)
- Lovastatin inhibits the reaction [Cisplatin results in increased expression of ATR protein modified form] (PMID 26739623)
- Lovastatin inhibits the reaction [Cholesterol, Dietary results in increased expression of BAX protein] (PMID 35734936)
- Lovastatin promotes the reaction [Cisplatin results in increased expression of BAX mRNA] (PMID 26739623)
- Mevalonic Acid inhibits the reaction [Lovastatin results in increased cleavage of BCAR1 protein] (PMID 16367743)
- Lovastatin inhibits the reaction [Cholesterol, Dietary results in decreased expression of BCL2 protein] (PMID 35734936)
- Mevalonic Acid inhibits the reaction [Lovastatin results in decreased expression of BCL2 protein] (PMID 11178870)
- Mevalonic Acid inhibits the reaction [Lovastatin results in decreased expression of BCL2L1 protein] (PMID 11178870)
- Lovastatin inhibits the reaction [Cholesterol, Dietary results in increased expression of BCL2L11 protein] (PMID 35734936)
- Lovastatin inhibits the reaction [[Oxygen deficiency co-treated with Carbon Dioxide] results in decreased expression of BDNF protein] (PMID 24718106)
- Lovastatin inhibits the reaction [[Oxygen deficiency co-treated with Carbon Dioxide] results in increased expression of CAMK2B protein] (PMID 24718106)
- Lovastatin inhibits the reaction [Cholesterol, Dietary results in increased expression of CASP3 protein] (PMID 35734936)
- Lovastatin results in increased activity of and results in increased cleavage of CASP3 protein (PMID 16367743)
- Mevalonic Acid inhibits the reaction [Lovastatin results in increased activity of and results in increased cleavage of CASP3 protein] (PMID 16367743)
- Lovastatin inhibits the reaction [Cholesterol, Dietary results in decreased expression of CASP9 protein] (PMID 35734936)
- Lovastatin inhibits the reaction [Cholesterol, Dietary results in decreased activity of CAT protein] (PMID 35734936)
- Lovastatin inhibits the reaction [Cisplatin results in increased expression of CDKN3 protein modified form] (PMID 26739623)
- Lovastatin inhibits the reaction [Cisplatin results in increased expression of CHEK1 protein modified form] (PMID 26739623)
- Lovastatin inhibits the reaction [Cisplatin results in increased expression of CHEK2 protein modified form] (PMID 26739623)
- U 0126 inhibits the reaction [Lovastatin results in increased expression of CHRNA7 protein] (PMID 29341888)
- Lovastatin inhibits the reaction [Cholesterol, Dietary results in increased expression of CP protein] (PMID 35734936)
- Lovastatin inhibits the reaction [[Oxygen deficiency co-treated with Carbon Dioxide] results in decreased phosphorylation of CREB1 protein] (PMID 24718106)
- Lovastatin inhibits the reaction [Cholesterol, Dietary results in increased expression of CRP protein] (PMID 35734936)
- Lovastatin inhibits the reaction [[Oxygen deficiency co-treated with Carbon Dioxide] results in increased expression of DLG3 protein] (PMID 24718106)
- Lovastatin promotes the reaction [Cisplatin results in increased expression of ERCC1 mRNA] (PMID 26739623)
- Lovastatin promotes the reaction [Cisplatin results in increased expression of ERCC5 mRNA] (PMID 26739623)
- Lovastatin inhibits the reaction [Cholesterol, Dietary results in increased expression of FAS protein] (PMID 35734936)
- [Cholestyramine Resin co-treated with Lovastatin] results in increased expression of FDPS mRNA (PMID 3670308)
- Mevalonic Acid inhibits the reaction [[Cholestyramine Resin co-treated with Lovastatin] results in increased expression of FDPS mRNA] (PMID 3670308)
- Lovastatin inhibits the reaction [benserazide, levodopa drug combination results in increased expression of FOSB protein] (PMID 18434508)
- Lovastatin inhibits the reaction [[Oxygen deficiency co-treated with Carbon Dioxide] results in increased expression of GRIN2B protein] (PMID 24718106)
- Lovastatin inhibits the reaction [Cisplatin results in increased expression of H2AX protein modified form] (PMID 26739623)
- Lovastatin promotes the reaction [INS protein results in increased phosphorylation of IGF1R protein] (PMID 19741129)
- Lovastatin inhibits the reaction [Cholesterol, Dietary results in increased expression of IL6 protein] (PMID 35734936)
- Lovastatin promotes the reaction [INS protein results in increased phosphorylation of INSR protein] (PMID 19741129)
- [Cholesterol deficiency co-treated with Lovastatin] results in increased expression of LDLR mRNA (PMID 20578043)
- Cholesterol inhibits the reaction [[Cholesterol deficiency co-treated with Lovastatin] results in increased expression of LDLR mRNA] (PMID 20578043)
- 2-(2-amino-3-methoxyphenyl)-4H-1-benzopyran-4-one inhibits the reaction [Lovastatin results in decreased phosphorylation of MAPK1 protein] (PMID 16952276)
- 2-(2-chloro-4-iodophenylamino)-N-cyclopropylmethoxy-3,4-difluorobenzamide inhibits the reaction [Lovastatin results in decreased phosphorylation of MAPK1 protein] (PMID 16952276)
- Lovastatin inhibits the reaction [[Oxygen deficiency co-treated with Carbon Dioxide] results in decreased phosphorylation of MAPK1 protein] (PMID 24718106)
- Lovastatin inhibits the reaction [Phenylephrine results in increased phosphorylation of MAPK1 protein] (PMID 12213976)
- Mevalonic Acid inhibits the reaction [Lovastatin results in decreased phosphorylation of MAPK1 protein] (PMID 16952276)
- U 0126 inhibits the reaction [Lovastatin results in increased phosphorylation of MAPK1 protein] (PMID 29341888)
- 2-(2-amino-3-methoxyphenyl)-4H-1-benzopyran-4-one inhibits the reaction [Lovastatin results in decreased phosphorylation of MAPK3 protein] (PMID 16952276)
- 2-(2-chloro-4-iodophenylamino)-N-cyclopropylmethoxy-3,4-difluorobenzamide inhibits the reaction [Lovastatin results in decreased phosphorylation of MAPK3 protein] (PMID 16952276)
- Lovastatin inhibits the reaction [benserazide, levodopa drug combination results in increased phosphorylation of MAPK3 protein] (PMID 18434508)
- Lovastatin inhibits the reaction [[Oxygen deficiency co-treated with Carbon Dioxide] results in decreased phosphorylation of MAPK3 protein] (PMID 24718106)
- Mevalonic Acid inhibits the reaction [Lovastatin results in decreased phosphorylation of MAPK3 protein] (PMID 16952276)
- U 0126 inhibits the reaction [Lovastatin results in increased phosphorylation of MAPK3 protein] (PMID 29341888)
- Lovastatin inhibits the reaction [Cisplatin results in increased expression of MAPK8 protein modified form] (PMID 26739623)
- Lovastatin inhibits the reaction [Cisplatin results in increased expression of MAPK9 protein modified form] (PMID 26739623)
- 2-chloro-5-nitrobenzanilide inhibits the reaction [Lovastatin results in increased expression of MBP mRNA] (PMID 20578043)
- geranylgeranyl pyrophosphate inhibits the reaction [Lovastatin results in increased expression of MBP mRNA] (PMID 20578043)
- PPARG protein affects the reaction [Lovastatin results in increased expression of MBP mRNA] (PMID 20578043)
- PTEN protein affects the reaction [Lovastatin results in increased expression of MBP mRNA] (PMID 20578043)
- Lovastatin inhibits the reaction [Cholesterol, Dietary results in increased expression of MPO protein] (PMID 35734936)
- Lovastatin inhibits the reaction [Cholesterol, Dietary results in increased expression of NOS2 protein] (PMID 35734936)
- geranylgeranyl pyrophosphate inhibits the reaction [Lovastatin results in increased expression of PLAT protein] (PMID 10412747)
- Mevalonic Acid inhibits the reaction [Lovastatin results in increased expression of PLAT protein] (PMID 10412747)
- geranylgeranyl pyrophosphate inhibits the reaction [Lovastatin results in increased expression of PPARG mRNA] (PMID 20578043)
- Lovastatin results in increased expression of and affects the localization of PPARG protein (PMID 20578043)
- Mevalonic Acid inhibits the reaction [Lovastatin results in increased expression of PPARG mRNA] (PMID 20578043)
- PPARG protein affects the reaction [Lovastatin results in increased expression of SOX10 mRNA] (PMID 20578043)
- benzoylcarbonyl-aspartyl-glutamyl-valyl-aspartyl-fluoromethyl ketone inhibits the reaction [Lovastatin results in increased cleavage of PRKCD protein] (PMID 16367743)
- Mevalonic Acid inhibits the reaction [Lovastatin results in increased cleavage of PRKCD protein] (PMID 16367743)
- 2-chloro-5-nitrobenzanilide inhibits the reaction [Lovastatin results in increased expression of PTEN mRNA] (PMID 20578043)
- geranylgeranyl pyrophosphate inhibits the reaction [Lovastatin results in increased expression of PTEN mRNA] (PMID 20578043)
- Lovastatin results in increased expression of and results in increased phosphorylation of PTEN protein (PMID 20578043)
- PTEN protein affects the reaction [Lovastatin results in increased expression of SOX10 mRNA] (PMID 20578043)
- Farnesol inhibits the reaction [Lovastatin affects the localization of RHOA protein] (PMID 9398081)
- geranylgeraniol inhibits the reaction [Lovastatin affects the localization of RHOA protein] (PMID 9398081)
- geranylgeranyl pyrophosphate inhibits the reaction [Lovastatin results in increased expression of SOX10 mRNA] (PMID 20578043)
- [Cholesterol deficiency co-treated with Lovastatin] results in increased activity of SREBF2 protein (PMID 20578043)
- Cholesterol inhibits the reaction [[Cholesterol deficiency co-treated with Lovastatin] results in increased activity of SREBF2 protein] (PMID 20578043)
- Lovastatin inhibits the reaction [[Oxygen deficiency co-treated with Carbon Dioxide] results in increased expression of SYNGAP1 protein] (PMID 24718106)
- Lovastatin inhibits the reaction [Cholesterol, Dietary results in increased expression of TNF protein] (PMID 35734936)
- Lovastatin inhibits the reaction [Cisplatin results in increased expression of TP53 protein modified form] (PMID 26739623)

Effects on cell and tissue processes:
- 2-(2-amino-3-methoxyphenyl)-4H-1-benzopyran-4-one promotes the reaction [Lovastatin results in increased apoptotic process], in Brain, Cells, Cultured (PMID 16952276)
- 2-(2-chloro-4-iodophenylamino)-N-cyclopropylmethoxy-3,4-difluorobenzamide promotes the reaction [Lovastatin results in increased apoptotic process], in Brain, Cells, Cultured (PMID 16952276)
- 2-(4-morpholinyl)-8-phenyl-4H-1-benzopyran-4-one inhibits the reaction [Lovastatin results in decreased apoptotic process], in Neurons, Cells, Cultured (PMID 19741129)
- AG 538 inhibits the reaction [Lovastatin results in decreased apoptotic process], in Neurons, Cells, Cultured (PMID 19741129)
- Cholesterol inhibits the reaction [Lovastatin results in decreased apoptotic process], in Neurons, Cells, Cultured (PMID 19741129)
- Farnesol inhibits the reaction [Lovastatin results in increased apoptotic process], in Kidney Glomerulus, Mesangial Cells, Cells, Cultured (PMID 9398081)
- farnesyl pyrophosphate inhibits the reaction [Lovastatin results in decreased apoptotic process], in Neurons, Cells, Cultured (PMID 19741129)
- farnesyl pyrophosphate inhibits the reaction [Lovastatin results in increased apoptotic process], in Ovary, Cell Line, Tumor (PMID 17180086)
- geranylgeraniol inhibits the reaction [Lovastatin results in increased apoptotic process], in Kidney Glomerulus, Mesangial Cells, Cells, Cultured (PMID 9398081)
- geranylgeranyl pyrophosphate inhibits the reaction [Lovastatin results in decreased apoptotic process], in Neurons, Cells, Cultured (PMID 19741129)
- Lovastatin results in decreased apoptotic process, in Neurons, Cells, Cultured (PMID 19741129)
- Lovastatin results in increased apoptotic process, in Kidney Glomerulus, Mesangial Cells, Cells, Cultured (PMID 9398081)
- Lovastatin results in increased apoptotic process, in Brain, Cells, Cultured (PMID 11178870, 16367743, 16952276)
- Lovastatin results in increased apoptotic process, in Astrocytes, Cells, Cultured (PMID 11307620)
- Lovastatin results in increased apoptotic process, in B-Lymphocytes, Tumor Cells, Cultured (PMID 15943032)
- Lovastatin results in increased apoptotic process, in Ovary, Cell Line, Tumor (PMID 17180086)
- Lovastatin results in increased apoptotic process, in Kidney Tubules, Proximal (PMID 10412747)
- Mevalonic Acid inhibits the reaction [Lovastatin results in decreased apoptotic process], in Neurons, Cells, Cultured (PMID 19741129)
- Mevalonic Acid inhibits the reaction [Lovastatin results in increased apoptotic process], in Brain, Cells, Cultured (PMID 11178870)
- Mevalonic Acid inhibits the reaction [Lovastatin results in increased apoptotic process], in Ovary, Cell Line, Tumor (PMID 17180086)
- Lovastatin results in decreased calcium-mediated signaling, in Leukocytes, Cells, Cultured (PMID 1827487)
- Mevalonic Acid inhibits the reaction [Lovastatin results in decreased calcium-mediated signaling], in Leukocytes, Cells, Cultured (PMID 1827487)
- CDKN1B protein affects the reaction [Lovastatin results in decreased cell cycle], in Mesangial Cells, Cells, Cultured (PMID 9848777)
- Farnesol inhibits the reaction [Lovastatin affects cell cycle], in Thyroid Gland, Cell Line (PMID 10401660)
- Lovastatin affects cell cycle, in Kidney Glomerulus, Mesangial Cells, Cells, Cultured (PMID 9398081)
- Lovastatin affects cell cycle, in Thyroid Gland, Cell Line (PMID 10401660)
- Lovastatin results in decreased cell cycle, in Liver, Hepatic Stellate Cells, Cells, Cultured (PMID 12392621)
- Lovastatin results in decreased cell cycle, in Mesangial Cells, Cells, Cultured (PMID 9848777)
- Mevalonic Acid inhibits the reaction [Lovastatin affects cell cycle], in Thyroid Gland, Cell Line (PMID 10401660)
- [Cholesterol deficiency co-treated with Lovastatin] results in increased cell death, in Oligodendroglia, Stem Cells, Cells, Cultured (PMID 20578043)
- Cholesterol inhibits the reaction [[Cholesterol deficiency co-treated with Lovastatin] results in increased cell death], in Oligodendroglia, Stem Cells, Cells, Cultured (PMID 20578043)
- Lovastatin inhibits the reaction [Pilocarpine results in increased cell death], in Hippocampus, Neurons (PMID 16400415)
- 2-chloro-5-nitrobenzanilide inhibits the reaction [Lovastatin results in decreased cell population proliferation], in Neuroglia, Cell Line, Transformed (PMID 20578043)
- Farnesol inhibits the reaction [Lovastatin results in decreased cell population proliferation], in Thyroid Gland, Cell Line (PMID 10401660)
- farnesyl pyrophosphate inhibits the reaction [Lovastatin results in decreased cell population proliferation], in Kidney Tubules, Proximal, Cells, Cultured (PMID 10412747)
- geranylgeranyl pyrophosphate inhibits the reaction [Lovastatin results in decreased cell population proliferation], in Kidney Tubules, Proximal, Cells, Cultured (PMID 10412747)
- geranylgeranyl pyrophosphate inhibits the reaction [Lovastatin results in decreased cell population proliferation], in Kidney Tubules, Proximal (PMID 10412747)
- Lovastatin results in decreased cell population proliferation, in Brain, Cells, Cultured (PMID 11178870)
- Lovastatin results in decreased cell population proliferation, in Liver, Hepatic Stellate Cells, Cells, Cultured (PMID 12392621)
- Lovastatin results in decreased cell population proliferation, in Kidney Tubules, Proximal, Cells, Cultured (PMID 10412747)
- Lovastatin results in decreased cell population proliferation, in Kidney Tubules, Proximal (PMID 10412747)
- Lovastatin results in decreased cell population proliferation, in Thyroid Gland, Cell Line (PMID 10401660)
- Lovastatin results in decreased cell population proliferation, in Mesangial Cells, Cells, Cultured (PMID 9848777)
- Lovastatin results in decreased cell population proliferation, in Neuroglia, Cell Line, Transformed (PMID 20578043)
- Mevalonic Acid inhibits the reaction [Lovastatin results in decreased cell population proliferation], in Brain, Cells, Cultured (PMID 11178870)
- Mevalonic Acid inhibits the reaction [Lovastatin results in decreased cell population proliferation], in Kidney Tubules, Proximal, Cells, Cultured (PMID 10412747)
- Mevalonic Acid inhibits the reaction [Lovastatin results in decreased cell population proliferation], in Thyroid Gland, Cell Line (PMID 10401660)
- PTEN protein affects the reaction [Lovastatin results in decreased cell population proliferation], in Neuroglia, Cell Line, Transformed (PMID 20578043)
- [Cholesterol deficiency co-treated with Lovastatin] results in decreased cholesterol biosynthetic process, in Oligodendroglia, Stem Cells, Cells, Cultured (PMID 20578043)
- Cholesterol inhibits the reaction [[Cholesterol deficiency co-treated with Lovastatin] results in decreased cholesterol biosynthetic process], in Oligodendroglia, Stem Cells, Cells, Cultured (PMID 20578043)
- Lovastatin results in decreased cholesterol biosynthetic process, in Serum (PMID 20578043)
- Lovastatin results in decreased cholesterol biosynthetic process, in Lens, Crystalline, Cells, Cultured (PMID 34890705)
- [Lovastatin results in decreased cholesterol biosynthetic process] which results in decreased abundance of Cholesterol, in Lens, Crystalline, Cells, Cultured (PMID 34890705)
- Lovastatin inhibits the reaction [[Cholesterol, Dietary affects cholesterol metabolic process] which results in decreased abundance of Cholesterol, HDL], in Serum (PMID 35734936)
- Lovastatin inhibits the reaction [[Cholesterol, Dietary affects cholesterol metabolic process] which results in increased abundance of Cholesterol], in Serum (PMID 35734936)
- Lovastatin inhibits the reaction [[Cholesterol, Dietary affects cholesterol metabolic process] which results in increased abundance of Cholesterol, LDL], in Serum (PMID 35734936)
- Lovastatin inhibits the reaction [[Cholesterol, Dietary affects glutathione metabolic process] which results in decreased abundance of Glutathione], in Liver (PMID 35734936)
- Lovastatin inhibits the reaction [[Glyoxal affects glutathione metabolic process] which results in decreased abundance of Glutathione], in Liver, Mitochondria (PMID 34165024)
- Lovastatin inhibits the reaction [Cholesterol, Dietary results in decreased glutathione peroxidase activity], in Liver (PMID 35734936)
- Lovastatin inhibits the reaction [Cholesterol, Dietary results in increased inflammatory response], in Liver (PMID 35734936)
- Lovastatin inhibits the reaction [[Cholesterol, Dietary affects lipid catabolic process] which results in increased abundance of Thiobarbituric Acid Reactive Substances], in Serum (PMID 35734936)
- Lovastatin inhibits the reaction [[Glyoxal results in increased lipid oxidation] which results in increased abundance of Malondialdehyde], in Liver, Mitochondria (PMID 34165024)
- Lovastatin affects maintenance of lens transparency, in Lens, Crystalline, Cells, Cultured (PMID 34890705)
- Lovastatin results in increased MAPK cascade, in Brain, Cells, Cultured (PMID 16952276)
- Mevalonic Acid inhibits the reaction [Lovastatin results in increased MAPK cascade], in Brain, Cells, Cultured (PMID 16952276)
- Lovastatin inhibits the reaction [Cisplatin results in increased mitotic G2 DNA damage checkpoint signaling], in Kidney Tubules, Proximal, Epithelial Cells, Cell Line (PMID 26739623)
- Lovastatin results in increased mitotic G2/M transition checkpoint, in Kidney Tubules, Proximal, Epithelial Cells, Cell Line (PMID 26739623)
- Lovastatin inhibits the reaction [Cholesterol, Dietary results in increased necrotic cell death], in Liver (PMID 35734936)
- Lovastatin inhibits the reaction [[Cholesterol, Dietary affects nitric oxide metabolic process] which results in increased abundance of Nitric Oxide], in Monocytes (PMID 35734936)
- Lovastatin results in increased oligodendrocyte differentiation, in Oligodendroglia, Stem Cells, Cells, Cultured (PMID 20578043)
- [Lovastatin results in increased oligodendrocyte differentiation] which results in increased expression of MBP protein, in Oligodendroglia, Stem Cells, Cells, Cultured (PMID 20578043)
- Mevalonic Acid inhibits the reaction [Lovastatin results in increased oligodendrocyte differentiation], in Oligodendroglia, Stem Cells, Cells, Cultured (PMID 20578043)
- Lovastatin inhibits the reaction [Cisplatin results in increased positive regulation of apoptotic process], in Kidney Tubules, Proximal, Epithelial Cells, Cell Line (PMID 26739623)
- Lovastatin inhibits the reaction [Cisplatin results in increased positive regulation of p38MAPK cascade], in Kidney Tubules, Proximal, Epithelial Cells, Cell Line (PMID 26739623)
- Lovastatin inhibits the reaction [Cholesterol, Dietary results in increased prostaglandin-endoperoxide synthase activity], in Monocytes (PMID 35734936)
- Lovastatin inhibits the reaction [[Cholesterol, Dietary affects prostaglandin metabolic process] which results in increased abundance of Dinoprostone], in Monocytes (PMID 35734936)
- Lovastatin inhibits the reaction [Glyoxal results in increased protein oxidation], in Liver, Mitochondria (PMID 34165024)
- Lovastatin results in decreased protein prenylation, in Kidney Glomerulus, Mesangial Cells, Cells, Cultured (PMID 9398081)
- Lovastatin results in decreased protein prenylation, in Brain, Cells, Cultured (PMID 11178870)
- Lovastatin inhibits the reaction [[Glyoxal results in increased reactive oxygen species metabolic process] which results in increased abundance of Reactive Oxygen Species], in Liver, Mitochondria (PMID 34165024)
- Lovastatin results in decreased regulation of cell size, in Kidney Glomerulus, Mesangial Cells, Cells, Cultured (PMID 9398081)
- Lovastatin inhibits the reaction [Glyoxal affects regulation of mitochondrial membrane potential], in Liver, Mitochondria (PMID 34165024)
- Lovastatin inhibits the reaction [Glyoxal results in decreased succinate dehydrogenase (ubiquinone) activity], in Liver, Mitochondria (PMID 34165024)
- Lovastatin inhibits the reaction [Cholesterol, Dietary results in decreased superoxide dismutase activity], in Liver (PMID 35734936)
- Lovastatin inhibits the reaction [[Cholesterol, Dietary affects triglyceride metabolic process] which results in increased abundance of Triglycerides], in Serum (PMID 35734936)
